Organism: Salmonella schwarzengrund (strain CVM19633)

Sub-pathway: (R)-lactate from methylglyoxal
Step 2 of 2: Hydroxyacylglutathione hydrolase, gene gloB (SeSA_A0291), UniProt B4TYG8, EC 3.1.2.6
  an S-(2-hydroxyacyl)glutathione + H2O = a 2-hydroxy carboxylate + glutathione + H(+) [RHEA:21864]
  Cofactors: Zn(2+)
  Evidence for the pathway: by sequence model

Pathway: methylglyoxal degradation (secondary metabolite metabolism) in Salmonella schwarzengrund (strain CVM19633).
